Pathway figure: Jiangtang Sanhao formula ameliorates skeletal muscle insulin resistance via regulating GLUT4 translocation in diabetic mice
Paper: Jiangtang Sanhao formula ameliorates skeletal muscle insulin resistance via regulating GLUT4 translocation in diabetic mice. Zimengwei Ye, et al. Front Pharmacol. 2022;13:950535. PMC9492927, F6
Automatic matches of the figure's words to Homo sapiens gene names (unchecked): SIRT1, PRKAA1, PRKAA2, PRKAB1, PRKAB2, PRKAG1, PRKAG2, PRKAG3, PPARGC1A, COL14A1, SLC2A4

Caption: JTSHF granules ameliorated skeletal muscle IR via stimulating AMPKα/SIRT1/PGC-1α signaling pathway to modulate GLUT4 translocation.
